Regulatory module: Module M85: D-gluconate metabolic process
Species: Bacillus subtilis subsp. subtilis str. 168
Database: Abasy Atlas
Enriched processes: D-gluconate metabolic process (GO:0019521, q = 6.0e-05); D-gluconate catabolic process (GO:0046177, q = 6.0e-05)
Method: natural decomposition of the regulatory network into locally independent modules

Genes:
- gntK: gluconokinase
- gntP: gluconate permease
- gntR: gluconate operon transcriptional repressor
- gntZ: 6-phosphogluconate dehydrogenase
